Reaction: 2,4,6-trinitrotoluene = 2-methyl-1,5-dinitro-3-nitrosobenzene + H2O
Not balanced or not checked.
Compounds:
- 2,4,6-trinitrotoluene (MNXM1094296; chebi:46053), C7H5N3O6, charge 0, SMILES CC1=C([N+](=O)[O-])C=C([N+](=O)[O-])C=C1[N+](=O)[O-]
- 2-methyl-1,5-dinitro-3-nitrosobenzene (MNXM9869; metacycM:CPD-10451), C7H5N3O5, charge 0, SMILES CC1=C(N=O)C=C([N+](=O)[O-])C=C1[N+](=O)[O-]
- H2O (WATER; mnx:WATER), H2O, charge 0, SMILES [H]O[H]

The same reaction in each source database:
- ModelSEED: 2 H+ + Trinitrotoluene = H2O + 2-NO-4,6-dinitrotoluene

Names: RXN-9741.c

Source identifiers: ModelSEED rxn25800
MetaNetX MNXR177562
